Candidate Homo sapiens genes, from OCR of the figure and alias matching: FPR2, CD68, ISG15, TFEB, STAT6

Caption: WKYMVm with angiogenesis and tissue repair. WKYMVm promotes homing and chemotactic migration of ECFCs, thereby accelerating neovascularization in ischemic limbs. WKYMVm promotes mobilization and homing of bone marrow CACs to the ischemic heart, which is conducive to neovascularization. WKYMVm and sirolimus continuously coated bare metal stents recruits circulating endothelial cells, enhances re-endothelialization, and inhibits restenosis. WKYMVm stimulates angiogenesis, promotes re-epithelialization, accelerates granulation tissue formation, and increases the CD68+ macrophages infiltration in early phase during wound healing. WKYMVm reduces ISG15 and TFEB expression, increases secretion of exosomes containing miRNA-146 in mBMSCs, and promotes the polarization of M2 macrophages. M2 macrophages enhance the formation of new blood vessels to promote bone defect repair. In addition, WKYMVm polarizes macrophages into M2 phenotype by activating JAK1/STAT6 signaling pathway. ECFCs, endothelial colony-forming cells; CACs, circulating angiogenic cells; ISG15, interferon stimulated gene 15; TFEB, transcription factor EB; mBMSCs, murine bone marrow-derived mesenchymal stem cells; JAK1, Janus kinase 1; STAT6, signal transducer and activator of transcription 6. ↑, increase; ↓, decrease.
Paper: Therapeutic potential of WKYMVm in diseases. Huan Ma, et al. Front Pharmacol. 2022;13:986963. PMC9479759, F3
Pathway figure: Therapeutic potential of WKYMVm in diseases
